Drug: Levomepromazine maleate (JP18/USAN)
KEGG drug D02248
Also called: Hirnamin (TN)

## Properties
Formula: C19H24N2OS. C4H4O4
Exact mass: 444.1719
Mol weight: 444.55

## Efficacy
Analgesic, Antipsychotic

## Targets
DRD2

## Pathways of the targets
Neuroactive ligand-receptor interaction (hsa04080)
Dopaminergic synapse (hsa04728)

## Interactions
Drug interaction

## Class
Neuropsychiatric agent
DG01478  Dopamine antagonist
DG01474  Dopamine D2-receptor antagonist
DG03200  Antipsychotic agent
DG01905  Phenothiazine antipsychotics

## Classification
Anatomical Therapeutic Chemical (ATC) classification > N NERVOUS SYSTEM > N05 PSYCHOLEPTICS > N05A ANTIPSYCHOTICS > N05AA Phenothiazines with aliphatic side-chain > N05AA02 Levomepromazine
Therapeutic category of drugs in Japan > 1  Agents affecting nervous system and sensory organs > 11  Agents affecting central nervous system > 117  Psychotropics > 1172  Phenothiazines
Drug groups > Neuropsychiatric agent > DG01478  Dopamine antagonist > DG01474  Dopamine D2-receptor antagonist > DG00868  Levomepromazine
Drug groups > Neuropsychiatric agent > DG03200  Antipsychotic agent > DG01905  Phenothiazine antipsychotics > DG00868  Levomepromazine
Target-based classification of drugs > G Protein-coupled receptors > Rhodopsin family > Dopamine > DRD2
Drugs listed in the Japanese Pharmacopoeia > Chemicals

## Comment
Phenothiazine derivative
Therapeutic category: 1172
ATC code: N05AA02
Chemical structure group: DG00868
Product (DG00868): D02248<JP>

## Cross-references
CAS: 7104-38-3
PubChem: 7849307
LigandBox: D02248
NIKKAJI: J231.544K
